iPC815: Alternate Carbon Metabolism
Organism: Yersinia pestis CO92
76 reactions and 59 genes.

- ATP + D-Galactose <-> ADP + Alpha-D-Galactose 1-phosphate + H+ in the cytosol. Galactokinase (EC 2.7.1.6), encoded by galK. Rhea 13556, 13554; KEGG R01092; MetaNetX MNXR99985.
- Alpha-D-Galactose 1-phosphate + UDPglucose <-> D-Glucose 1-phosphate + UDPgalactose in the cytosol. UDPglucose--hexose-1-phosphate uridylyltransferase (EC 2.7.7.12), encoded by galT. Rhea 13989, 13991; KEGG R00955; MetaNetX MNXR143436.
- D-Glucose 1-phosphate <-> D-Glucose 6-phosphate in the cytosol. Phosphoglucomutase (EC 5.4.2.2, 5.4.2.8, 5.4.2.5), encoded by pgm. KEGG R08639; MetaNetX MNXR102548.
- UDPglucose <-> UDPgalactose in the cytosol. UDPglucose 4-epimerase (EC 5.1.3.2), encoded by galE. Rhea 22170, 22168; KEGG R00291; MetaNetX MNXR143428.
- 2-Dehydro-D-gluconate + H+ + NADH -> D-Gluconate + NAD+ in the cytosol. 2-dehydro-D-gluconate reductase (NADH), encoded by ghrB. Rhea 27912, 27911; MetaNetX MNXR94783.
- 5-Dehydro-D-gluconate + H+ + NADPH <-> D-Gluconate + NADP+ in the cytosol. 5-dehydro-D-gluconate reductase (EC 1.1.1.69), encoded by idnO. Rhea 23937, 23939; KEGG R01740; MetaNetX MNXR95065.
- ATP + D-Gluconate -> 6-Phospho-D-gluconate + ADP + H+ in the cytosol. Gluconokinase (EC 2.7.1.12), encoded by YPO_RS20880. Rhea 19434, 19436; KEGG R01737; MetaNetX MNXR100390.
- 1,4-alpha-D-glucan -> Maltohexaose in the periplasm. Alpha-amylase (periplasm), encoded by YPO_RS21515. MetaNetX MNXR95153.
- 2-Dehydro-D-gluconate + H+ + NADPH -> D-Gluconate + NADP+ in the cytosol. 2-dehydro-D-gluconate reductase (NADPH) (EC 1.1.1.215), encoded by ghrB. Rhea 16656, 16655; KEGG R01739; MetaNetX MNXR94784.
- 3-Dehydro-L-gulonate + ATP -> 3-keto-L-gulonate-6-phosphate + ADP + H+ in the cytosol. 3-keto-L-gulonate kinase (EC 2.7.1.53), encoded by YPO_RS17630. Rhea 28222, 28223; KEGG R07127; MetaNetX MNXR94909.
- N-Acetylneuraminate -> N-Acetyl-D-mannosamine + Pyruvate in the cytosol. N-Acetylneuraminate lyase (EC 4.1.3.3), encoded by YPO_RS16100. Rhea 23297, 23298; KEGG R01811; MetaNetX MNXR95296.
- N-Acetyl-D-mannosamine + ATP -> N-Acetyl-D-mannosamine 6-phosphate + ADP + H+ in the cytosol. N-acetyl-D-mannosamine kinase (EC 2.7.1.60), encoded by YPO_RS16085. Rhea 25253, 25256; KEGG R02705; MetaNetX MNXR95805.
- N-Acetyl-D-mannosamine 6-phosphate <-> N-Acetyl-D-glucosamine 6-phosphate in the cytosol. N-acetylmannosamine 6-phosphate epimerase (EC 5.1.3.9), encoded by YPO_RS16095. Rhea 25259, 25257; KEGG R02087; MetaNetX MNXR95804.
- N-Acetyl-D-glucosamine 6-phosphate + H2O -> Acetate + D-Glucosamine 6-phosphate in the cytosol. N-acetylglucosamine-6-phosphate deacetylase (EC 3.5.1.25), encoded by nagA. Rhea 22936, 22938; KEGG R02059; MetaNetX MNXR95528.
- D-Glucosamine 6-phosphate + H2O -> D-Fructose 6-phosphate + Ammonium in the cytosol. Glucosamine-6-phosphate deaminase (EC 3.5.99.6), encoded by nagB. KEGG R00765; MetaNetX MNXR99905.
- D-Mannose 6-phosphate <-> D-Fructose 6-phosphate in the cytosol. Mannose-6-phosphate isomerase (EC 5.3.1.8), encoded by manA. KEGG R01819; MetaNetX MNXR101382.
- D-Mannitol 1-phosphate + NAD+ <-> D-Fructose 6-phosphate + H+ + NADH in the cytosol. Mannitol-1-phosphate 5-dehydrogenase (EC 1.1.1.17), encoded by YPO_RS21460. Rhea 19664, 19663; KEGG R02703; MetaNetX MNXR101311.
- L-Arabinose <-> L-Ribulose in the cytosol. L-arabinose isomerase (EC 5.3.1.4, 5.3.1.5), encoded by araA. MetaNetX MNXR95922.
- ATP + L-Ribulose -> ADP + H+ + L-Ribulose 5-phosphate in the cytosol. L-ribulokinase (L-ribulose) (EC 2.7.1.16), encoded by YPO_RS12265. Rhea 22075, 22072; KEGG R02439; MetaNetX MNXR103433.
- L-Ribulose 5-phosphate <-> D-Xylulose 5-phosphate in the cytosol. L-ribulose-phosphate 4-epimerase (EC 5.1.3.4), encoded by YPO_RS17590. Rhea 22370, 22371; KEGG R05850; MetaNetX MNXR103434.
- D-Glyceraldehyde + H+ + NADH <-> Glycerol + NAD+ in the cytosol. Alcohol dehydrogenase (glycerol) (EC 1.1.1.72, 1.1.1.21), encoded by YPO_RS08490. Rhea 30029, 30027; KEGG R01036; MetaNetX MNXR95709.
- ATP + Glycerol -> ADP + Glycerol 3-phosphate + H+ in the cytosol. Glycerol kinase (EC 2.7.1.30), encoded by YPO_RS17520. Rhea 21644, 21645; KEGG R00847; MetaNetX MNXR100348.
- D-Allose 6-phosphate <-> Allulose 6-phosphate in the cytosol. Allose 6-phosphate isomerase (EC 5.3.1.6), encoded by rpiB. Rhea 28430, 28433; KEGG R09030; MetaNetX MNXR95766.
- Allantoate + 2 H2O + 2 H+ -> CO2 + 2 Ammonium + (-)-Ureidoglycolate in the cytosol. Allantoate amidohydrolase (EC 3.5.3.9), encoded by YPO_RS17160. Rhea 32279, 32281; MetaNetX MNXR95768.
- D-Altronate -> 2-Dehydro-3-deoxy-D-gluconate + H2O in the cytosol. Altronate hydrolase (EC 4.2.1.7), encoded by YPO_RS03895. Rhea 15959, 15960; KEGG R01540; MetaNetX MNXR138045.
- 2-Dehydro-3-deoxy-D-gluconate + ATP -> 2-Dehydro-3-deoxy-D-gluconate 6-phosphate + ADP + H+ in the cytosol. 2-dehydro-3-deoxygluconokinase (EC 2.7.1.45, 2.7.1.178), encoded by kdgK. Rhea 14799, 14797; KEGG R01541; MetaNetX MNXR138209.
- 2,5-diketo-D-gluconate + H+ + NADPH -> 2-Dehydro-L-gulonate + NADP+ in the cytosol. 2,5-diketo-D-gluconate reductase, encoded by dkgB or dkgA. MetaNetX MNXR97489.
- 2-Dehydro-L-gulonate + H+ + NADH -> L-Idonate + NAD+ in the cytosol. 2-dehydro-L-gulonate reductase (NADH), encoded by ghrB. MetaNetX MNXR94787.
- 2-Dehydro-L-gulonate + H+ + NADPH -> L-Idonate + NADP+ in the cytosol. 2-dehydro-L-gulonate reductase (NADPH), encoded by ghrB. MetaNetX MNXR94788.
- 2,5-diketo-D-gluconate + H+ + NADH -> 5-Dehydro-D-gluconate + NAD+ in the cytosol. 2,5-diketo-D-gluconate reductase (NADH), encoded by ghrB. Rhea 30103, 30105; MetaNetX MNXR97490.
- 2,5-diketo-D-gluconate + H+ + NADPH -> 5-Dehydro-D-gluconate + NADP+ in the cytosol. 2,5-diketo-D-gluconate reductase (NADPH) (EC 1.1.1.215), encoded by ghrB. Rhea 27637, 27635; KEGG R08879; MetaNetX MNXR97491.
- D-Glucuronate <-> D-Fructuronate in the cytosol. Glucuronate isomerase (D-glucuronate) (EC 5.3.1.12), encoded by uxaC. Rhea 13051, 13050; KEGG R01482; MetaNetX MNXR100468.
- D-Galacturonate <-> D-Tagaturonate in the cytosol. Glucuronate isomerase (D-galacturonate) (EC 5.3.1.12), encoded by uxaC. KEGG R01983; MetaNetX MNXR100469.
- ATP + D-Fructose 1-phosphate -> ADP + D-Fructose 1,6-bisphosphate + H+ in the cytosol. Fructose-1-phosphate kinase (EC 2.7.1.56), encoded by fruK. Rhea 14216, 14213; MetaNetX MNXR99652.
- Hydroxypyruvate <-> 2-Hydroxy-3-oxopropanoate in the cytosol. Hydroxypyruvate isomerase (EC 5.3.1.22), encoded by otnI. Rhea 11955, 11954; KEGG R01394; MetaNetX MNXR100692.
- H+ + Hydroxypyruvate + NADH -> (R)-Glycerate + NAD+ in the cytosol. Hydroxypyruvate reductase (NADH) (EC 1.1.1.26, 1.1.1.29, 1.1.1.81), encoded by ghrB. Rhea 17906, 17907; KEGG R01388; MetaNetX MNXR100325.
- H+ + Hydroxypyruvate + NADPH -> (R)-Glycerate + NADP+ in the cytosol. Hydroxypyruvate reductase (NADPH) (EC 1.1.1.79, 1.1.1.81), encoded by ghrB. Rhea 18660, 18659; KEGG R01392; MetaNetX MNXR100336.
- H2O + Lactose -> D-Galactose + D-Glucose in the periplasm. B-galactosidase (EC 3.2.1.23, 3.2.1.108), encoded by YPO_RS04070. Rhea 10077, 10078; KEGG R06114, R01100; MetaNetX MNXR101000.
- L-Lyxose -> L-Xylulose in the cytosol. Lyxose isomerase (EC 5.3.1.-), encoded by YPO_RS02655. KEGG R01906; MetaNetX MNXR138561.
- ATP + L-Xylulose -> ADP + H+ + L-Xylulose 5-phosphate in the cytosol. L-xylulokinase (EC 2.7.1.53), encoded by YPO_RS17630. Rhea 18871, 18872; KEGG R01901; MetaNetX MNXR138925.
- D-Malate + NAD+ -> CO2 + NADH + Pyruvate in the cytosol. Malate decarboxylating oxidoreductase (decarboxylating) (EC 1.1.1.83), encoded by YPO_RS13475. Rhea 18366, 18365; KEGG R00215; MetaNetX MNXR101339.
- D-Mannonate -> 2-Dehydro-3-deoxy-D-gluconate + H2O in the cytosol. D-mannonate hydrolyase (EC 4.2.1.8), encoded by uxuA. Rhea 20098, 20097; KEGG R05606; MetaNetX MNXR138624.
- Cis-2-Methylaconitate + H2O -> Methylisocitrate in the cytosol. 2-methylisocitrate dehydratase (EC 4.2.1.99), encoded by acnB. Rhea 17943, 17944; KEGG R04425; MetaNetX MNXR101580.
- H2O + 2-Oxopent-4-enoate -> 4-Hydroxy-2-oxopentanoate in the cytosol. 2-oxopent-4-enoate hydratase (EC 4.2.1.80), encoded by hpaH. Rhea 22582, 22581; MetaNetX MNXR126136.
- 2-Oxobutanoate + CoA -> Formate + Propanoyl-CoA in the cytosol. 2-Oxobutanoate formate lyase (EC 2.3.1.54), encoded by grcA. Rhea 28055, 28056; KEGG R06987; MetaNetX MNXR102135.
- Propanoyl-CoA + Succinate -> Propionate (n-C3:0) + Succinyl-CoA in the cytosol. Propanoyl-CoA: succinate CoA-transferase (EC 2.8.3.1), encoded by ripA. MetaNetX MNXR103103.
- Phosphate + Propanoyl-CoA -> CoA + Propanoyl phosphate in the cytosol. Phosphate acetyltransferase (EC 2.3.1.8, 2.3.1.222), encoded by pta. Rhea 28046, 28049; KEGG R00921; MetaNetX MNXR102416.
- ATP + D-Tagatose 6-phosphate -> ADP + H+ + D-Tagatose 1,6-biphosphate in the cytosol. Phosphofructokinase (EC 2.7.1.11, 2.7.1.144, 2.7.1.56), encoded by pfkA. Rhea 12420, 12421; KEGG R03236; MetaNetX MNXR102509.
- D-Tagatose 1,6-biphosphate <-> Dihydroxyacetone phosphate + Glyceraldehyde 3-phosphate in the cytosol. Tagatose-bisphosphate aldolase (EC 4.1.2.40), encoded by kbaZ and YPO_RS05150. Rhea 22949, 22950; KEGG R01069; MetaNetX MNXR104798.
- Dihydroxyacetone phosphate + H+ + NADPH -> Glycerol 3-phosphate + NADP+ in the cytosol. Glycerol-3-phosphate dehydrogenase (NADP) (EC 1.1.1.94), encoded by gpsA. Rhea 11096, 11099; KEGG R00844; MetaNetX MNXR99877.
- L-Rhamnulose 1-phosphate <-> Dihydroxyacetone phosphate + L-Lactaldehyde in the cytosol. Rhamnulose-1-phosphate aldolase (EC 4.1.2.19), encoded by rhaD. Rhea 19689, 19691; KEGG R02263; MetaNetX MNXR104043.
- 2-Phosphoglycolate + H2O -> Glycolate + Phosphate in the cytosol. Phosphoglycolate phosphatase (EC 3.1.3.18), encoded by YPO_RS01790. Rhea 14369, 14371; KEGG R01334; MetaNetX MNXR102543.
- D-Mannose 1-phosphate <-> D-Mannose 6-phosphate in the cytosol. Phosphomannomutase (EC 5.4.2.8), encoded by cpsG. Rhea 11141, 11143; KEGG R01818; MetaNetX MNXR101729.
- Alpha-D-Ribose 1-phosphate <-> Alpha-D-Ribose 5-phosphate in the cytosol. Phosphopentomutase (EC 5.4.2.7, 5.4.2.2), encoded by deoB. MetaNetX MNXR103115.
- 2-Deoxy-D-ribose 1-phosphate <-> 2-Deoxy-D-ribose 5-phosphate in the cytosol. Phosphopentomutase 2 (deoxyribose) (EC 5.4.2.7), encoded by deoB. Rhea 25208, 27660; KEGG R02749; MetaNetX MNXR103116.
- 2-Deoxy-D-ribose 5-phosphate -> Acetaldehyde + Glyceraldehyde 3-phosphate in the cytosol. Deoxyribose-phosphate aldolase (EC 4.1.2.4), encoded by deoC. Rhea 12823, 12822; KEGG R01066; MetaNetX MNXR97787.
- ATP + D-Ribose 1,5-bisphosphate -> ADP + 5-Phospho-alpha-D-ribose 1-diphosphate in the cytosol. Ribose-1,5-bisphosphokinase (EC 2.7.4.23), encoded by phnN. Rhea 20110, 20111; KEGG R06836; MetaNetX MNXR103407.
- ATP + D-Ribose -> ADP + H+ + Alpha-D-Ribose 5-phosphate in the cytosol. Ribokinase (EC 2.7.1.15), encoded by rbsK. MetaNetX MNXR103431.
- L-Rhamnose <-> L-Rhamnulose in the cytosol. L-rhamnose isomerase (EC 5.3.1.14), encoded by YPO_RS02655. Rhea 23161, 23163; KEGG R02437; MetaNetX MNXR104038.
- ATP + L-Rhamnulose -> ADP + H+ + L-Rhamnulose 1-phosphate in the cytosol. Rhamnulokinase (EC 2.7.1.5), encoded by rhaB. Rhea 20119, 20117; KEGG R03014; MetaNetX MNXR104039.
- 2-Oxoglutarate + O2 + Taurine -> Aminoacetaldehyde + CO2 + H+ + Sulfite + Succinate in the cytosol. Taurine dioxygenase (EC 1.14.11.17), encoded by tauD. Rhea 15909, 15910; KEGG R05320; MetaNetX MNXR104730.
- H2O + Alpha,alpha'-Trehalose 6-phosphate -> D-Glucose 6-phosphate + D-Glucose in the cytosol. Trehalose-6-phosphate hydrolase (EC 3.2.1.93, 3.2.1.122), encoded by treC. Rhea 23009, 23010; KEGG R06113, R00837; MetaNetX MNXR104925.
- D-Glucose <-> D-Fructose in the cytosol. Xylose isomerase (EC 5.3.1.5), encoded by xylA. Rhea 28546, 28547; KEGG R00307; MetaNetX MNXR105254.
- ATP + D-Fructose -> ADP + D-Fructose 6-phosphate + H+ in the cytosol. Hexokinase (D-fructose:ATP) (EC 2.7.1.1, 2.7.1.4), encoded by mak. KEGG R00867; MetaNetX MNXR100614.
- D-Xylose <-> D-Xylulose in the cytosol. Xylose isomerase (EC 5.3.1.5), encoded by xylA. Rhea 22818, 22816; KEGG R01432; MetaNetX MNXR105253.
- ATP + D-Xylulose -> ADP + H+ + D-Xylulose 5-phosphate in the cytosol. Xylulokinase (EC 2.7.1.17), encoded by xylB. Rhea 10966, 10965; KEGG R01639; MetaNetX MNXR105255.
- 6 H2O + Myo-Inositol hexakisphosphate -> Myo-Inositol + 6 Phosphate in the periplasm. Phytase (periplasm), encoded by YPO_RS09230. MetaNetX MNXR102659.
- Maltose + Maltotetraose -> D-Glucose + Maltopentaose in the cytosol. Amylomaltase (maltotetraose) (EC 2.4.1.25), encoded by malQ. MetaNetX MNXR95801.
- Maltose + Maltopentaose -> D-Glucose + Maltohexaose in the cytosol. Amylomaltase (maltopentaose) (EC 2.4.1.25), encoded by malQ. MetaNetX MNXR95802.
- Maltose + Maltohexaose -> D-Glucose + Maltoheptaose in the cytosol. Amylomaltase (maltohexaose) (EC 2.4.1.25), encoded by malQ. MetaNetX MNXR95803.
- H2O + Maltoheptaose -> D-Glucose + Maltohexaose in the cytosol. Maltodextrin glucosidase (maltoheptaose) (EC 3.2.1.20), encoded by malZ. MetaNetX MNXR101623.
- H2O + Maltohexaose -> D-Glucose + Maltopentaose in the cytosol. Maltodextrin glucosidase (maltohexaose) (EC 3.2.1.20), encoded by malZ. MetaNetX MNXR101622.
- H2O + Maltopentaose -> D-Glucose + Maltotetraose in the cytosol. Maltodextrin glucosidase (maltopentaose) (EC 3.2.1.20, 3.2.1.74), encoded by malZ. MetaNetX MNXR101621.
- H2O + Maltotetraose -> D-Glucose + Maltotriose in the cytosol. Maltodextrin glucosidase (maltotetraose), encoded by malZ. MetaNetX MNXR101620.
- Maltose + Maltotriose -> D-Glucose + Maltotetraose in the cytosol. Amylomaltase (maltotriose) (EC 2.4.1.25), encoded by malQ. MetaNetX MNXR95800.
- H2O + Maltotriose -> D-Glucose + Maltose in the cytosol. Maltodextrin glucosidase (maltotriose) (EC 3.2.1.20), encoded by malZ. MetaNetX MNXR101619.

Genes: galK, kdgK, ghrB, YPO_RS21515, YPO_RS17630, YPO_RS16100, idnO, malQ, YPO_RS16095, YPO_RS16085, nagA, araA, YPO_RS08490, rpiB, YPO_RS17160, YPO_RS03895, dkgB, dkgA, deoC, uxaC, fruK, YPO_RS17520, YPO_RS20880, mak, otnI, YPO_RS04070, YPO_RS02655, manA, YPO_RS21460, YPO_RS13475, gpsA, uxuA, acnB, malZ, nagB, hpaH, grcA, pfkA, YPO_RS01790, cpsG, pgm, ripA, deoB, pta, phnN, rbsK, YPO_RS12265, YPO_RS17590, rhaB, rhaD, tauD, kbaZ, YPO_RS05150, treC, xylA, xylB, galE, galT, YPO_RS09230